A compound

[Reactions]
Carbendazim + H2O <=> this compound + Methanol (R13239, EC 3.1.1.122)
this compound <=> 2-Aminobenzimidazole + CO2 (R13240, EC 3.1.1.122)

The compound described above: N-(1H-1,3-Benzodiazol-2-yl)carbamate
KEGG compound C22848
